Ms4a1 (MGI:MGI:88321)
Organism: Mus musculus
Type: Gene Ontology causal activity model

Annotated activities:
- Ms4a1 acts causally upstream of or within response to bacterium [expression pattern: PMID 23012479]
Other statements:
- Ms4a1 (located in external side of plasma membrane (part of T cell)) [direct assay: PMID 19723499]